Drug: Rucaparib camsylate (USAN)
KEGG drug D10982
Also called: Rubraca (TN)

[Properties]
* Formula: C19H18FN3O. C10H16O4S
* Exact mass: 555.2203
* Mol weight: 555.66

[Efficacy]
* Antineoplastic, PARP inhibitor

[Diseases]
* Ovarian cancer
* Ovarian cancer (BRCA mutated)

[Targets]
* PARP1
* PARP2
* PARP3

[Pathways of the targets]
* Base excision repair (hsa03410)
* Apoptosis (hsa04210)
* Necroptosis (hsa04217)

[Class]
* Antineoplastic
* DG02942  PARP inhibitor

[Classification]
* Anatomical Therapeutic Chemical (ATC) classification > L ANTINEOPLASTIC AND IMMUNOMODULATING AGENTS > L01 ANTINEOPLASTIC AGENTS > L01X OTHER ANTINEOPLASTIC AGENTS > L01XK Poly (ADP-ribose) polymerase (PARP) inhibitors > L01XK03 Rucaparib
* USP drug classification > Antineoplastics > Molecular Target Inhibitors > Poly (ADP-ribose) Polymerase Inhibitors > Rucaparib
* Drug groups > Antineoplastic > DG02942  PARP inhibitor > DG01864  Rucaparib
* Drug classes > Antineoplastic > DG02942  PARP inhibitor
* Target-based classification of drugs > Enzymes > Transferases (EC2) > Pentosyltransferases > PARP1
* Target-based classification of drugs > Enzymes > Transferases (EC2) > Pentosyltransferases > PARP2
* Target-based classification of drugs > Enzymes > Transferases (EC2) > Pentosyltransferases > PARP3
* New drug approvals in the USA [br08319.html] > New molecular entities and new therapeutic biological products
* New drug approvals in Europe [br08329.html] > European public assessment reports (EPAR) authorised medicine
* New drug approvals in the USA, Europe and Japan [br08328.html] > Approval dates by FDA, EMA and PMDA
* Pharmacogenomic biomarkers [br08341.html] > Somatic variations in targeted cancer therapies

[Comment]
* ATC code: L01XK03
* Chemical structure group: DG01864
* Product (DG01864): D10982<US>

[Cross-references]
* CAS: 1859053-21-6
* PubChem: 342581825
